Ortholog: colibactin biosynthesis acyl-CoA dehydrogenase
KEGG ortholog K26568
Symbol: clbF

Reactions catalysed:
* L-Serine <=> Aminomalonyl-[acp] (R13249)

Pathways:
* Nonribosomal peptide structures (map01054)

Cross-references:
* COG: COG1960

References:
* Nougayrede JP et al. Escherichia coli induces DNA double-strand breaks in eukaryotic cells. Science 313:848-51 (2006) doi:10.1126/science.1127059
* Tang JW et al. Biosynthesis and bioactivities of microbial genotoxin colibactins. Nat Prod Rep 39:991-1014 (2022) doi:10.1039/d1np00050k
* Brachmann AO et al. Colibactin biosynthesis and biological activity depend on the rare aminomalonyl polyketide precursor. Chem Commun (Camb) 51:13138-41 (2015) doi:10.1039/c5cc02718g
